Pathway figure: Transaldolase inhibition impairs mitochondrial respiration and induces a starvation-like longevity response in Caenorhabditis elegans
Paper: Transaldolase inhibition impairs mitochondrial respiration and induces a starvation-like longevity response in Caenorhabditis elegans. Christopher F. Bennett, et al. PLoS Genet. 2017 Mar;13(3):e1006695. PMC5389855, F8
Automatic matches of the figure's words to Caenorhabditis elegans gene names (unchecked): hlh-30, pmk-1, fmo-2, jnk-1, kgb-1

Caption: Reduced activity of the pentose phosphate pathway enzyme transaldolase has several consequences, including inhibition of mitochondrial respiration, induction of a mitochondrial stress response, alterations in redox homeostasis, and activation of a starvation-like metabolic response. Lifespan extension in response to transaldolase deficiency appears to be mediated by both MAPK signaling and HLH-30 mediated induction of autophagy and activation of FMO-2.
